RHEA:69384: L-carnitine--corrinoid protein Co-methyltransferase

Enzyme classification: EC 2.1.1.383, L-carnitine--corrinoid protein Co-methyltransferase
Equation: Co(I)-[quaternary-amine-specific corrinoid protein] + (R)-carnitine + H(+) = (3R)-4-(dimethylamino)-3-hydroxybutanoate + methyl-Co(III)-[quaternary-amine-specific corrinoid protein]
Left side:
- Co(I)-[quaternary-amine-specific corrinoid protein]: GENERIC:17694; reactive part Co(+) (CHEBI:85033)
- (R)-carnitine: CHEBI:16347; formula C7H15NO3, charge 0; SMILES C[N+](C)(C)C[C@H](O)CC(=O)[O-]
- H(+) [hydron]: CHEBI:15378; formula H, charge 1; SMILES [H+]
Right side:
- (3R)-4-(dimethylamino)-3-hydroxybutanoate [(3R)-4-(dimethylammonio)-3-hydroxybutanoate]: CHEBI:183234; formula C6H13NO3, charge 0; SMILES C[NH+](C)C[C@H](O)CC(=O)[O-]
- methyl-Co(III)-[quaternary-amine-specific corrinoid protein]: GENERIC:17695; reactive part methyl-Co(III) (CHEBI:85035)
Reaction SMILES (left to right): [Co+].C[N+](C)(C)C[C@H](O)CC(=O)[O-].[H+]>>C[NH+](C)C[C@H](O)CC(=O)[O-].C[Co+2]
Status: approved, chemically balanced.
Cross-references: MetaCyc RXN-22574; KEGG R12930

Enzymes curated in Swiss-Prot (1 proteins, 1 organisms):
- Eubacterium limosum: mtcB, L-carnitine:corrinoid methyltransferase (P0DX06; physiological direction left-to-right; experimental; PMID:32571881)

Literature: PMID:32571881
